Category: receptor
Organism: Homo sapiens
Source: Cellinker, role

Members (986):
- ABCA1, ACAN, ACE2, ACKR1, ACKR2, ACKR3, ACKR4, ACVR1, ACVR1B, ACVR1C, ACVR2A, ACVR2B, ACVRL1, ADAM10, ADAM12, ADAM15, ADAM17, ADAM2, ADAM21, ADAM23, ADAM28, ADAM9, ADCYAP1R1, ADGRA2, ADGRE5, ADGRF5, ADGRG1, ADGRL1, ADGRL2, ADIPOR1, ADIPOR2, ADORA1, ADORA2A, ADORA2B, ADORA3, ADRB1, ADRB2, AGER, AGR2, AGTR2, ALCAM, ALK, AMFR, AMIGO2, ANTXR1, ANXA2, APCDD1, APLNR, APLP1, APLP2
- APP, AQP1, ARMH4, ART1, ASGR2, ATP1B1, ATP2A2, ATP6AP2, ATRN, ATXN10, AVPR1A, AVPR1B, AVPR2, AXL, B9D1, BCAM, BDKRB1, BDKRB2, BMPR1A, BMPR1B, BMPR2, BOC, BTLA, BTN2A2, BTN3A1, BTN3A2, BTN3A3, BTNL8, BTNL9, C1QB, C3AR1, C5AR1, CADM1, CADM2, CADM3, CADM4, CALCR, CALCRL, CALM1, CALM2, CALM3, CALR, CAP1, CASR, CATSPER1, CAV1, CBL, CC2D2A, CCKAR, CCKBR
- CCR1, CCR10, CCR2, CCR3, CCR4, CCR5, CCR6, CCR7, CCR8, CCR9, CCRL2, CD14, CD151, CD19, CD1A, CD1B, CD1C, CD1D, CD2, CD200, CD200R1, CD200R1L, CD209, CD22, CD226, CD244, CD27, CD274, CD276, CD28, CD300C, CD300E, CD300LB, CD300LF, CD300LG, CD320, CD33, CD34, CD36, CD37, CD38, CD4, CD40, CD44, CD46, CD47, CD48, CD5, CD53, CD63
- CD69, CD70, CD72, CD74, CD80, CD81, CD82, CD86, CD9, CD93, CD96, CD99, CDH1, CDH10, CDH11, CDH2, CDH5, CDH7, CDHR2, CDON, CEACAM1, CEACAM19, CEACAM21, CEACAM3, CEACAM4, CEACAM5, CEACAM6, CEACAM7, CEACAM8, CELSR1, CEP290, CERS6, CFTR, CHL1, CHRNA10, CHRNA3, CHRNA4, CHRNA7, CHRNA9, CHRNB2, CHRNB4, CLDN1, CLDN11, CLDN12, CLDN16, CLDN19, CLDN2, CLDN3, CLDN4, CLDN5
- CLDN6, CLDN7, CLDN8, CLDN9, CLEC12B, CLEC14A, CLEC2A, CLEC2B, CLEC2D, CLEC2L, CLEC4A, CMKLR1, CMKLR2, CNIH1, CNTFR, CNTN1, CNTN2, CNTN3, CNTN5, CNTNAP1, COL13A1, COL18A1, COL1A1, COL1A2, COL2A1, COL3A1, COL4A1, COL4A2, COL4A3, COL4A5, COL4A6, CR1, CR2, CRHR1, CRHR2, CRTAM, CSF1R, CSF2RA, CSF3R, CSPG4, CTHRC1, CTLA4, CX3CR1, CXCR1, CXCR2, CXCR3, CXCR4, CXCR5, CXCR6, DAG1
- DCBLD2, DCC, DCHS1, DCLK3, DCN, DDR1, DDR2, DLK1, DLL1, DNAJA3, DPP4, DRD2, DRD3, DSC3, DSCAM, DSCAML1, DSG1, DSG2, DSG4, DYSF, EDA2R, EDAR, EDNRA, EDNRB, EFNA3, EFNA5, EFNB1, EFNB2, EGFR, ELFN1, EMC1, ENG, ENPEP, EPCAM, EPGN, EPHA1, EPHA10, EPHA2, EPHA3, EPHA4, EPHA5, EPHA6, EPHA7, EPHA8, EPHB1, EPHB2, EPHB3, EPHB4, EPHB6, EPN1
- EPOR, ERBB2, ERBB3, ERBB4, ESAM, EVC2, EZR, F11R, F2R, F2RL1, F2RL2, F2RL3, F3, FA2H, FADD, FAM187A, FAM187B, FAM200A, FAP, FAS, FCAMR, FCAR, FCER1A, FCGR2A, FCGR2B, FCGR3B, FCGRT, FCRL1, FCRL6, FGFR1, FGFR2, FGFR3, FGFR4, FGFRL1, FLRT1, FLRT2, FLRT3, FLT1, FLT3, FLT4, FN1, FPR1, FPR2, FPR3, FSHR, FXYD6, FZD1, FZD10, FZD2, FZD3
- FZD4, FZD5, FZD6, FZD7, FZD8, GABBR1, GALR1, GALR2, GALR3, GAS1, GCGR, GFRA1, GFRA2, GFRA3, GFRA4, GHR, GHRHR, GHSR, GIPR, GJA4, GLG1, GLP1R, GLP2R, GNA11, GNAI2, GNRHR, GP1BA, GP1BB, GP5, GP6, GP9, GPC1, GPC4, GPC5, GPC6, GPI, GPIHBP1, GPR135, GPR151, GPR182, GPR19, GPR37, GPR37L1, GPR39, GPR75, GPR83, GREM1, GREM2, GRIN2C, GRIN2D
- GRM1, GRM2, GRM4, GRM5, GRM7, GRM8, GRPR, GUCY2C, GUCY2D, HAVCR1, HAVCR2, HBEGF, HCRTR1, HCRTR2, HCST, HHIP, HHLA2, HIDE1, HJV, HLA-C, HLA-F, HMMR, HNRNPK, HRH1, HRH2, HRH3, HRH4, HTR1A, HTR1B, HTR2A, HTR2C, HTR6, ICAM1, ICAM3, ICAM5, ICOS, IFNAR1, IFNAR2, IFNGR1, IFNLR1, IGDCC3, IGDCC4, IGF1R, IGF2R, IGFLR1, IGSF11, IGSF21, IGSF5, IGSF8, IGSF9B
- IL10RA, IL10RB, IL12RB1, IL17RA, IL17RB, IL1R1, IL1R2, IL1RAP, IL1RAPL1, IL1RAPL2, IL1RL1, IL1RL2, IL20RA, IL21R, IL22RA2, IL23R, IL27RA, IL2RA, IL2RG, IL3RA, IL4R, IL6R, IL6ST, IL7R, IL9R, ILDR1, ILDR2, INSR, ISLR2, ITGA1, ITGA2, ITGA2B, ITGA3, ITGA4, ITGA5, ITGA6, ITGA7, ITGA8, ITGA9, ITGAD, ITGAL, ITGAM, ITGAV, ITGAX, ITGB1, ITGB2, ITGB3, ITGB4, ITGB5, ITGB6
- ITGB7, ITGB8, ITLN1, IYD, IZUMO1, JAG1, JAK1, JAK2, JAM2, JAM3, JAML, KCNA3, KCND1, KCND2, KCNJ10, KCNJ15, KCNJ4, KDR, KEL, KIAA0319L, KIR2DL1, KIR2DL2, KIR2DL3, KIR2DL4, KIR2DL5A, KIR2DS1, KIR2DS2, KIR2DS3, KIR2DS4, KIR2DS5, KIR3DL1, KIR3DL2, KIR3DL3, KIR3DS1, KIRREL1, KIRREL3, KISS1R, KIT, KL, KLRC1, KLRD1, KLRG1, KLRK1, KREMEN1, KREMEN2, L1CAM, LAIR1, LAMP1, LAYN, LCTL
- LDLR, LEPR, LGR4, LGR5, LGR6, LHCGR, LIFR, LILRA1, LILRA2, LILRA3, LILRA4, LILRA5, LILRA6, LILRB1, LILRB2, LILRB3, LILRB4, LILRB5, LINGO1, LMBR1L, LPAR1, LPAR2, LPAR3, LPAR4, LPP, LRFN1, LRFN2, LRFN4, LRFN5, LRIG1, LRIT2, LRP1, LRP12, LRP2, LRP3, LRP4, LRP5, LRP6, LRP8, LRRC4, LRRC4B, LRRC4C, LRRC52, LRRN3, LRRTM2, LRRTM3, LRRTM4, LRTM2, LSR, LTBR
- LVRN, LY6G6F, LY9, LYPD6, MAG, MARCO, MAS1, MBP, MC1R, MC2R, MC3R, MC4R, MC5R, MCAM, MCHR1, MCHR2, MDGA1, MERTK, MET, MFAP3L, MFRP, MGLL, MGRN1, MICA, MICB, MILR1, MKS1, MLNR, MOG, MPIG6B, MPL, MPZ, MPZL1, MPZL2, MPZL3, MRAP, MRC1, MRGPRX1, MRGPRX2, MSN, MST1R, MTNR1A, MTNR1B, MUC1, MUC15, MUC20, MUSK, MYOC, NAALAD2, NCAM1
- NCAM2, NCL, NCR1, NCR2, NCR3, NCSTN, NECTIN1, NECTIN2, NECTIN3, NECTIN4, NEGR1, NEO1, NETO2, NFASC, NGFR, NKD2, NLGN3, NMBR, NMUR1, NMUR2, NOTCH1, NOTCH2, NOTCH3, NOTCH4, NPFFR1, NPFFR2, NPR1, NPR2, NPR3, NPSR1, NPTN, NPY1R, NPY2R, NPY4R, NPY5R, NRCAM, NRP1, NRP2, NRSN1, NRXN1, NRXN2, NRXN3, NT5E, NTM, NTNG1, NTRK1, NTRK2, NTRK3, NTSR1, NTSR2
- OCLN, OGFR, OLR1, OPCML, OPRD1, OPRK1, OPRL1, OPRM1, OR1G1, ORAI2, OSCAR, OXTR, P2RX7, P2RY12, P2RY14, PARD3, PARD6A, PCDHAC1, PCDHB7, PCDHGA7, PCDHGB4, PCDHGB6, PCSK4, PDCD1, PDCD1LG2, PDGFRA, PDGFRB, PEAR1, PECAM1, PHEX, PILRA, PILRB, PLA2R1, PLAUR, PLB1, PLGRKT, PLSCR4, PLVAP, PLXDC1, PLXNA1, PLXNA2, PLXNA3, PLXNA4, PLXNB1, PLXNB2, PLXNB3, PLXNC1, PLXND1, PODXL, PRKCZ
- PRLHR, PRLR, PRNP, PROCR, PROKR1, PROKR2, PRSS55, PRTG, PTCH1, PTCH2, PTGDR, PTGFRN, PTGIR, PTH1R, PTH2R, PTPN13, PTPRB, PTPRC, PTPRD, PTPRF, PTPRG, PTPRK, PTPRM, PTPRO, PTPRS, PTPRT, PTPRU, PTPRZ1, PVR, QRFPR, RAET1E, RAET1G, RAET1L, RAMP1, RAMP2, RAMP3, RET, RHAG, RHBDL2, RNF43, ROBO1, ROBO2, ROBO3, ROBO4, ROR1, ROR2, RPSA, RTN4, RTN4RL1, RXFP1
- RXFP2, RXFP3, RXFP4, RYK, S1PR1, SARAF, SCARB1, SCARF1, SCN1B, SCN2B, SCN5A, SCN8A, SCTR, SDC1, SDC2, SDC3, SDC4, SDK2, SELE, SELL, SELP, SELPLG, SEMA4B, SEMA4D, SEMA4G, SEMA5A, SGCG, SHISA4, SIGIRR, SIGLEC1, SIGLEC10, SIGLEC12, SIGLEC14, SIGLEC15, SIGLEC5, SIGLEC6, SIGLEC7, SIGLEC8, SIGLEC9, SIRPA, SIRPB1, SIRPG, SLAMF1, SLAMF6, SLAMF7, SLAMF9, SLC16A2, SLC2A2, SLC37A1, SLC3A2
- SLC52A2, SLITRK2, SLITRK3, SLITRK4, SLITRK6, SMO, SORCS3, SORL1, SORT1, SPACA6, SPN, SSTR1, SSTR2, SSTR3, SSTR4, SSTR5, ST14, STAB1, STRA6, STX1A, STX3, STX4, SV2B, SYT1, TACR1, TACR2, TACR3, TARM1, TBXA2R, TCTN2, TCTN3, TECTB, TEK, TEX101, TFR2, TFRC, TGFBR1, TGFBR2, TGFBR3, THBD, THBS1, THBS2, THSD7A, TIE1, TIGIT, TIMD4, TJP1, TLR2, TLR3, TLR4
- TLR5, TLR6, TMEM123, TMEM132A, TMEM161A, TMEM167A, TMEM216, TMEM259, TMEM53, TMEM59L, TMEM67, TMEM81, TMEM95, TMIGD3, TMPRSS6, TNC, TNFRSF10A, TNFRSF10B, TNFRSF10C, TNFRSF10D, TNFRSF11A, TNFRSF11B, TNFRSF12A, TNFRSF13B, TNFRSF13C, TNFRSF14, TNFRSF17, TNFRSF18, TNFRSF1A, TNFRSF1B, TNFRSF21, TNFRSF25, TNFRSF4, TNFRSF6B, TNFRSF8, TNFRSF9, TNFSF13B, TNFSF15, TNFSF8, TNR, TRAF2, TREM1, TREM2, TREML1, TREML2, TRHDE, TRHR, TSHR, TSPAN1, TSPAN10
- TSPAN13, TSPAN14, TSPAN15, TSPAN17, TSPAN33, TSPAN5, TTYH1, TYRO3, TYROBP, ULBP2, ULBP3, UNC5A, UNC5B, UNC5C, UNC5D, UTS2R, VAPA, VCAM1, VCAN, VIPR1, VIPR2, VLDLR, VSIG10, VSIG10L, VSIG4, VSIG8, VSIR, VSTM2B, VSTM4, WBP1, WLS, XCR1, YIF1A, YIF1B, YWHAQ, ZNRF3